Organism: Dechloromonas aromatica (strain RCB)

Sub-pathway: L-histidine from 5-phospho-alpha-D-ribose 1-diphosphate
Step 1 of 9: ATP phosphoribosyltransferase, gene hisG (Daro_3388), UniProt Q47AL4, EC 2.4.2.17
  1-(5-phospho-beta-D-ribosyl)-ATP + diphosphate = 5-phospho-alpha-D-ribose 1-diphosphate + ATP [RHEA:18473]
  Location: Cytoplasm
  Function: Catalyzes the condensation of ATP and 5-phosphoribose 1-diphosphate to form N'-(5'-phosphoribosyl)-ATP (PR-ATP). Has a crucial role in the pathway because the rate of histidine biosynthesis seems to be controlled primarily by regulation of HisG enzymatic activity.
  Evidence for the pathway: by sequence model
Step 1 of 9: ATP phosphoribosyltransferase regulatory subunit, gene hisZ (Daro_2975), UniProt Q47BS6
  Location: Cytoplasm
  Function: Required for the first step of histidine biosynthesis. May allow the feedback regulation of ATP phosphoribosyltransferase activity by histidine.
  Evidence for the pathway: by sequence model
Step 2 of 9: Phosphoribosyl-ATP pyrophosphatase, gene hisE (Daro_3377), UniProt Q47AM5, EC 3.6.1.31
  1-(5-phospho-beta-D-ribosyl)-ATP + H2O = 1-(5-phospho-beta-D-ribosyl)-5'-AMP + diphosphate + H(+) [RHEA:22828]
  Location: Cytoplasm
  Evidence for the pathway: by sequence model
Step 3 of 9: Phosphoribosyl-AMP cyclohydrolase, gene hisI (Daro_3378), UniProt Q47AM4, EC 3.5.4.19
  1-(5-phospho-beta-D-ribosyl)-5'-AMP + H2O = 1-(5-phospho-beta-D-ribosyl)-5-[(5-phospho-beta-D-ribosylamino)methylideneamino]imidazole-4-carboxamide [RHEA:20049]
  Cofactors: Mg(2+), Zn(2+)
  Location: Cytoplasm
  Function: Catalyzes the hydrolysis of the adenine ring of phosphoribosyl-AMP.
  Evidence for the pathway: by sequence model
Step 4 of 9: 1-(5-phosphoribosyl)-5-[(5-phosphoribosylamino)methylideneamino] imidazole-4-carboxamide isomerase, gene hisA (Daro_3380), UniProt Q47AM2, EC 5.3.1.16
  1-(5-phospho-beta-D-ribosyl)-5-[(5-phospho-beta-D-ribosylamino)methylideneamino]imidazole-4-carboxamide = 5-[(5-phospho-1-deoxy-D-ribulos-1-ylimino)methylamino]-1-(5-phospho-beta-D-ribosyl)imidazole-4-carboxamide [RHEA:15469]
  Location: Cytoplasm
  Evidence for the pathway: by sequence model
Step 5 of 9: Imidazole glycerol phosphate synthase subunit HisF, gene hisF (Daro_3379), UniProt Q47AM3, EC 4.3.2.10
  5-[(5-phospho-1-deoxy-D-ribulos-1-ylimino)methylamino]-1-(5-phospho-beta-D-ribosyl)imidazole-4-carboxamide + L-glutamine = D-erythro-1-(imidazol-4-yl)glycerol 3-phosphate + 5-amino-1-(5-phospho-beta-D-ribosyl)imidazole-4-carboxamide + L-glutamate + H(+) [RHEA:24793]
  Location: Cytoplasm
  Evidence for the pathway: by sequence model
Step 5 of 9: Imidazole glycerol phosphate synthase subunit HisH, gene hisH (Daro_3381), UniProt Q47AM1, EC 4.3.2.10, 3.5.1.2
  5-[(5-phospho-1-deoxy-D-ribulos-1-ylimino)methylamino]-1-(5-phospho-beta-D-ribosyl)imidazole-4-carboxamide + L-glutamine = D-erythro-1-(imidazol-4-yl)glycerol 3-phosphate + 5-amino-1-(5-phospho-beta-D-ribosyl)imidazole-4-carboxamide + L-glutamate + H(+) [RHEA:24793]
  L-glutamine + H2O = L-glutamate + NH4(+) [RHEA:15889]
  Location: Cytoplasm
  Function: IGPS catalyzes the conversion of PRFAR and glutamine to IGP, AICAR and glutamate. The HisH subunit catalyzes the hydrolysis of glutamine to glutamate and ammonia as part of the synthesis of IGP and AICAR. The resulting ammonia molecule is channeled to the active site of HisF.
  Evidence for the pathway: by sequence model
Step 6 of 9: Imidazoleglycerol-phosphate dehydratase, gene hisB (Daro_3382), UniProt Q47AM0, EC 4.2.1.19
  D-erythro-1-(imidazol-4-yl)glycerol 3-phosphate = 3-(imidazol-4-yl)-2-oxopropyl phosphate + H2O [RHEA:11040]
  Location: Cytoplasm
  Evidence for the pathway: by sequence model
Step 7 of 9: Histidinol-phosphate aminotransferase 1, gene hisC1 (Daro_1233), UniProt Q47GP2, EC 2.6.1.9
  L-histidinol phosphate + 2-oxoglutarate = 3-(imidazol-4-yl)-2-oxopropyl phosphate + L-glutamate [RHEA:23744]
  Cofactors: pyridoxal 5'-phosphate
  Evidence for the pathway: by sequence model
Step 7 of 9: Histidinol-phosphate aminotransferase 2, gene hisC2 (Daro_3383), UniProt Q47AL9, EC 2.6.1.9
  L-histidinol phosphate + 2-oxoglutarate = 3-(imidazol-4-yl)-2-oxopropyl phosphate + L-glutamate [RHEA:23744]
  Cofactors: pyridoxal 5'-phosphate
  Evidence for the pathway: by sequence model
Step 9 of 9: Histidinol dehydrogenase, gene hisD (Daro_3387), UniProt Q47AL5, EC 1.1.1.23
  L-histidinol + 2 NAD(+) + H2O = L-histidine + 2 NADH + 3 H(+) [RHEA:20641]
  Cofactors: Zn(2+)
  Function: Catalyzes the sequential NAD-dependent oxidations of L-histidinol to L-histidinaldehyde and then to L-histidine.
  Evidence for the pathway: by sequence model

Pathway: L-histidine biosynthesis (amino-acid biosynthesis) in Dechloromonas aromatica (strain RCB).
